# solute carrier family 25, member 43
KEGG ortholog K15120
Symbol: SLC25A43

## Functional classification
* KEGG Orthology (KO) > Brite Hierarchies > Protein families: signaling and cellular processes > Transporters
* Transporters > Solute carrier family (SLC) > SLC25: Mitochondrial carrier

## Genes in model organisms
* Homo sapiens (human): SLC25A43
* Mus musculus (house mouse): Slc25a43
* Rattus norvegicus (rat): Slc25a43
* Danio rerio (zebrafish): slc25a43

## Cross-references
* TC: 2.A.29

## References
* Haitina T et al. Fourteen novel human members of mitochondrial solute carrier family 25 (SLC25) widely expressed in the central nervous system. Genomics 88:779-90 (2006) PMID:16949250
